CYP7A1 (Homo sapiens): relations recorded in Comparative Toxicogenomics Database
Gene-to-gene relations here were derived automatically, often by joining two papers through a shared chemical. They need not mean that one gene acts on the other.

CYP7A1 catalyses a step that follows the step catalysed by ABCA1 [PMID 1175606, 7925343, 11013305, 12700418, 15696852, 15983222 and 2 more]; ABCG5 [PMID 1175606, 7925343, 11013305, 12700418, 15696852]; ABCG8 [PMID 1175606, 7925343, 11013305, 12700418, 15696852]; AGER [PMID 1175606, 7925343, 11013305, 12700418, 15696852, 20372816]; APOA1 [PMID 1175606, 7925343, 11013305, 12700418, 15696852, 15983222 and 3 more]; CAV3 [PMID 1175606, 7925343, 11013305, 12700418, 15696852, 19221014]; CETP [PMID 1175606, 7925343, 11013305, 12700418, 15696852]; CYP27A1 [PMID 8078928, 8443234, 8496670, 9215552, 9660774, 10882719 and 8 more]; DHCR24 [PMID 1175606, 2384150, 6833883, 7925343, 11013305, 11519011 and 11 more]; DHCR7 [PMID 1175606, 2384150, 7925343, 9465114, 9634533, 9653161 and 11 more]; FGF19 [PMID 1175606, 7925343, 11013305, 12700418, 15696852, 30996006]; HMGCR [PMID 1175606, 7925343, 11013305, 12700418, 15696852]; IRS1 [PMID 1175606, 7925343, 10591678, 11013305, 12700418, 15696852]; LDLR [PMID 1175606, 7925343, 11013305, 12477733, 12700418, 15696852 and 1 more]; MIR125A [PMID 1175606, 7925343, 11013305, 12700418, 15696852, 33952798]; MSR1 [PMID 1175606, 7925343, 11013305, 12700418, 15696852, 20372816]; MVK [PMID 1175606, 7925343, 11013305, 12477733, 12700418, 15696852]; NR1H4 [PMID 1175606, 7925343, 11013305, 12700418, 15696852, 30996006]; PLD2 [PMID 1175606, 7925343, 11013305, 12700418, 15696852, 16118212]; PON1 [PMID 1175606, 7925343, 11013305, 12700418, 15696852, 16229851 and 1 more]; PPARG [PMID 1175606, 7925343, 11013305, 12044893, 12700418, 15696852 and 2 more]; SRC [PMID 1175606, 7925343, 11013305, 12700418, 15696852, 30996006]; SREBF2 [PMID 1175606, 7925343, 11013305, 12700418, 15696852, 16946405 and 2 more]; UBE2I [PMID 1175606, 7925343, 11013305, 12700418, 15696852, 33677747]; VDR [PMID 1175606, 7925343, 11013305, 12700418, 15696852, 25498546].
CYP7A1 catalyses a step that precedes the step catalysed by ABCA1 [PMID 20372816, 30709899]; ABCB11 [PMID 2407297, 2744357, 10809780, 12029625, 12815072, 15696852 and 4 more]; ABCG1 [PMID 20372816, 30709899]; APOA1 [PMID 12531903, 20056921, 30709899]; CES1 [PMID 8049197, 11015575, 12773168, 30709899]; CYP11A1 [PMID 10888668, 11226075, 16054388, 16199348, 19900470, 30709899]; CYP27A1 [PMID 8078928, 8443234, 8496670, 9215552, 9660774, 11408283 and 9 more]; CYP3A4 [PMID 30709899]; CYP46A1 [PMID 14640697, 19286353, 30709899]; FGFR4 [PMID 15750181, 30709899]; LCAT [PMID 4847537, 30709899]; NPC1 [PMID 16174794, 30709899]; SLC10A1 [PMID 2407297, 2744357, 10809780, 12029625, 12815072, 15696852 and 2 more]; SLCO1B1 [PMID 2407297, 2744357, 10809780, 12029625, 12815072, 15696852 and 2 more]; SLCO1B3 [PMID 2407297, 2744357, 10809780, 12029625, 12815072, 15696852 and 2 more]; TMEM97 [PMID 18070364, 30709899].
CYP7A1 changes the state of CASP3 [PMID 28275691, 30709899, 35385781]; CLEC4E [PMID 26296894, 30709899]; EIF4EBP1 [PMID 28275691]; GSK3B [PMID 28275691]; IL6 [PMID 2407297, 2744357, 10809780, 12029625, 12815072, 15696852 and 3 more]; NR1I3 [PMID 16051528, 30709899]; PPARA [PMID 11779144, 30709899]; PTK2 [PMID 2407297, 2744357, 10809780, 12029625, 12815072, 15696852 and 4 more]; RPS6 [PMID 28275691]; RXRA [PMID 11779144, 30709899]; SREBF1 [PMID 27324795, 30709899]; SREBF2 [PMID 27324795, 30709899]; VDR [PMID 16051528, 30709899].
CYP7A1 controls consumption of (24S)-24-hydroxycholesterol [PMID 11013305]; 20-hydroxycholesterol [PMID 10882719]; 25-hydroxycholesterol [PMID 10588945, 10882719]; 27-Hydroxycholesterol [PMID 10882719]; cholesterol [PMID 1175606, 2384150, 7925343, 11013305, 12093894, 12543708 and 3 more]; desmosterol [PMID 30709899].
CYP7A1 controls expression of MAP1LC3B [PMID 28275691].
CYP7A1 controls production of cholesterol [PMID 30709899].
CYP7A1 has its expression controlled by CNR1 [PMID 23894352]; CSK [PMID 20371703]; FOS [PMID 30709899]; HNF4A [PMID 30709899]; INS [PMID 23894352]; JUN [PMID 30709899]; NCOR1 [PMID 20371703]; NCOR2 [PMID 20371703]; NR1H4 [PMID 10777541, 17963371]; NR1I2 [PMID 21127053, 22790967]; PPARGC1A; RXRA [PMID 10777541]; VDR [PMID 19106115].
CYP7A1 has its state changed by ALDH1A1 [PMID 27793605, 30709899]; ALDH1A2 [PMID 10862743, 12547725, 16166285, 16368932, 16818722, 16982809 and 4 more]; ALDH1A3 [PMID 16207763, 16836633, 17473173, 17526768, 18831967, 21138835 and 1 more]; CD247 [PMID 19106115, 20371703, 24792400]; CD28 [PMID 19106115, 20371703, 24792400]; CD3D [PMID 19106115, 20371703, 24792400]; CD3E [PMID 19106115, 20371703, 24792400]; CD3G [PMID 19106115, 20371703, 24792400]; CYP26A1 [PMID 18059332, 30709899]; CYP26B1 [PMID 29379198, 30709899]; CYP27B1 [PMID 16494812, 19106115, 20371703, 21542014, 26704532]; ESRRG [PMID 23894352, 31912162]; FGF23 [PMID 15264182, 15917335, 16020653, 19106115, 20371703]; GC [PMID 6894152, 19106115, 20371703]; HCAR2 [PMID 16386710, 30709899]; HCAR3 [PMID 16386710, 30709899]; HMOX1 [PMID 21660147, 30709899]; INS [PMID 23894352]; PPARG [PMID 30709899]; PTGDS [PMID 16386710, 30709899]; PTGS1 [PMID 16386710, 30709899]; PTH [PMID 15891005, 19106115, 20371703]; RDH10 [PMID 16982809, 30709899]; SDR16C5 [PMID 27793605, 30709899].
CYP7A1 is affected by 1-naphthyl isothiocyanate [PMID 36581201, 36787806]; 17beta-estradiol [PMID 20106945, 30248606, 32145629]; 2,3,7,8-tetrachlorodibenzodioxine [PMID 16054898, 19770486, 20106945, 21215274, 21846477, 26159488 and 1 more]; 2-(2-amino-3-methoxyphenyl)chromen-4-one [PMID 20371703, 30709899]; 3,3',4,4',5-pentachlorobiphenyl [PMID 23146750]; Augmentin [PMID 34767876]; DDE [PMID 28392238]; GW 4064 [PMID 14623915, 15644430, 27609522, 31437187, 36511616]; Gold [PMID 36057382]; Heliotrine [PMID 26100227]; Lasiocarpine [PMID 32234424]; N(alpha)-methyl-L-tryptophan [PMID 31054353]; N-Nitrosopyrrolidine [PMID 32234424]; O-methyleugenol [PMID 32234424]; Rosiglitazone [PMID 25572481]; S-(1,2-dichlorovinyl)-L-cysteine [PMID 35811015]; Senkirkine [PMID 26100227]; Thiamethoxam [PMID 32194361]; U0126 [PMID 20371703]; Zinc deficiency [PMID 16979875, 18356318]; aflatoxin B1 [PMID 19770486, 20106945, 22100608, 27153756]; all-trans-retinoic acid [PMID 21274875, 30709899]; anthra[1,9-cd]pyrazol-6(2H)-one [PMID 30709899]; atazanavir sulfate [PMID 32152650]; azoxystrobin [PMID 32194361].
CYP7A1 is affected by benzo[a]pyrene [PMID 19770486, 27901495, 32234424, 34015484]; beta-hexachlorocyclohexane [PMID 28392238]; beta-naphthoflavone [PMID 22258563]; bezafibrate [PMID 2044640, 9653895, 14685799]; bisphenol A [PMID 23146750, 25181051, 32145629, 32156529, 35192832]; bosentan [PMID 29761207]; cadmium atom [PMID 35301059]; calcipotriol [PMID 30419252]; calcitriol [PMID 19106115, 20371703]; carbendazim [PMID 32194361]; chenodeoxycholic acid [PMID 15629111, 17963371, 19072826, 20671298, 25055961, 25582706 and 3 more]; chlormequat chloride [PMID 32194361]; chloroquine [PMID 28275691]; chlorpyrifos [PMID 32194361]; cholic acid [PMID 12072388, 15694933, 17521389, 20671298, 25055961, 25582706]; cinnamaldehyde [PMID 19000754]; clavulanic acid [PMID 34767876]; copper(II) sulfate [PMID 19549813]; cyclosporin A [PMID 20106945, 26198044, 32152650, 32253466, 34681664]; cyproconazole [PMID 29995386]; cyprodinil [PMID 32194361]; deoxycholic acid [PMID 10777541, 14684751, 20671298, 21914718, 25055961, 25582706 and 2 more]; diallyl trisulfide [PMID 16382202]; dicrotophos [PMID 28302478]; difenoconazole [PMID 32194361].
CYP7A1 is affected by dihydroxyacetone [PMID 32506039]; dimethomorph [PMID 32194361]; dioxygen [PMID 19695866]; endosulfan [PMID 26159488, 29391264]; enilconazole [PMID 29451352, 32194361, 32201337, 32814239]; epoxiconazole [PMID 32194361, 35436446]; ethambutol [PMID 35835356]; ethoprophos [PMID 32194361]; fenbuconazole [PMID 15942997]; fenhexamid [PMID 32194361]; fenofibrate [PMID 14685799]; fenpyroximate [PMID 32194361]; fipronil [PMID 32194361]; fludioxonil [PMID 32194361]; flusilazole [PMID 32194361]; fluxapyroxad [PMID 32194361]; gemfibrozil [PMID 14685799]; glycochenodeoxycholic acid [PMID 32152650, 33819548]; glycocholic acid [PMID 32152650, 33819548]; glycodeoxycholic acid [PMID 32152650, 33819548]; guggulsterone [PMID 12705905, 35523117]; hyperforin [PMID 24259679]; icariside II [PMID 35802278]; indoxyl sulfate [PMID 30639138]; iprodione [PMID 32194361].
CYP7A1 is affected by isoniazide [PMID 32673658, 35835356]; kaempferol [PMID 36150480]; lipopolysaccharide [PMID 22777745, 25331106, 35811015]; lithocholic acid [PMID 16436656, 17963371, 19196849, 20359477, 20671298, 20888898 and 4 more]; maneb [PMID 32194361]; metalaxyl [PMID 32194361]; methotrexate [PMID 15120968, 24449571]; methoxsalen [PMID 30419252]; myclobutanil [PMID 32194361]; nefazodone [PMID 32152650]; obeticholic acid [PMID 15644430, 15911693, 27939613, 35267068]; okadaic acid [PMID 20371703]; paracetamol [PMID 33819548, 36150480]; paraquat [PMID 34681664]; perfluorodecanoic acid [PMID 23567314, 27344344]; perfluorododecanoic acid [PMID 23567314]; perfluoroheptanoic acid [PMID 35337807]; perfluorohexanesulfonic acid [PMID 21705711, 23567314]; perfluorohexanoic acid [PMID 23567314]; perfluorononanoic acid [PMID 23567314, 29112762, 32588087]; perfluorooctane-1-sulfonic acid [PMID 16221955, 18692542, 19429403, 19429409, 20936131, 21705711 and 6 more]; perfluorooctanesulfonamide [PMID 35337807]; perfluorooctanoic acid [PMID 17681415, 19162173, 19429403, 20936131, 23567314, 26942110 and 7 more]; perfluoropentanoic acid [PMID 35337807]; perfluoroundecanoic acid [PMID 23567314].
CYP7A1 is affected by phenobarbital [PMID 15629111, 19270015, 22258563]; phorbol 13-acetate 12-myristate [PMID 16979875]; pirinixic acid [PMID 15629111, 15777286, 18445702, 20059764, 20813756, 20936131 and 2 more]; prochloraz [PMID 32194361]; propiconazole [PMID 32194361, 36291160]; pyrazinecarboxamide [PMID 35835356]; pyrrolizidine alkaloid [PMID 26100227]; rifampicin [PMID 15629111, 21127053, 22258563, 24259679, 34689256, 35835356]; ritonavir [PMID 17719200, 26626330]; saracatinib [PMID 20371703]; senecionine [PMID 24641316, 26100227, 31606820]; sodium arsenite [PMID 29301061, 29361514, 31532247]; sulfluramid [PMID 35337807]; sulforaphane [PMID 34767876]; tartrazine [PMID 33819548]; tebuconazole [PMID 30458266, 32194361, 36291160]; thiacloprid [PMID 32194361]; thiram [PMID 32194361]; triclosan [PMID 33819548, 34681664]; tris(2-butoxyethyl) phosphate [PMID 29024780]; troglitazone [PMID 19631733]; urethane [PMID 28818685]; ursodeoxycholic acid [PMID 14684751, 20671298, 21274875, 25582706]; usnic acid [PMID 22777745]; valproic acid [PMID 29154799, 29501571].
CYP7A1 is affected by zinc pyrithione [PMID 21424779].
CYP7A1 is in a complex with CREB3L3; FOS; HNF4A; JUN; NCOA2; NCOR1; NCOR2; PPARGC1A; RXRA; VDR.